PLEKHA7 (Homo sapiens): relations recorded in Comparative Toxicogenomics Database
Gene-to-gene relations here were derived automatically, often by joining two papers through a shared chemical. They need not mean that one gene acts on the other.

PLEKHA7 has its expression controlled by TGFB1 [PMID 30165855].
PLEKHA7 is affected by (-)-epigallocatechin 3-gallate [PMID 22079256]; 17beta-estradiol [PMID 30165855]; 2,3,7,8-tetrachlorodibenzodioxine [PMID 20106945, 29704546]; CGP 52608 [PMID 28238834]; FR900359 [PMID 37730182]; all-trans-retinoic acid [PMID 23724009]; benzo[a]pyrene [PMID 20106945, 21632981, 27901495]; bisphenol A [PMID 31601247]; butanal [PMID 26079696]; caffeine [PMID 35688186]; calcitriol [PMID 16002434]; carbamazepine [PMID 25979313]; cisplatin [PMID 27392435]; cyclosporin A [PMID 20106945, 25562108]; dicrotophos [PMID 28302478]; doxorubicin [PMID 29803840]; fulvestrant [PMID 31601247]; mono(2-ethylhexyl) phthalate [PMID 36695872]; nickel sulfate [PMID 22714537]; paracetamol [PMID 29067470]; phenethyl isothiocyanate [PMID 26678675]; potassium chromate [PMID 22079256]; progesterone [PMID 21795739]; sodium arsenite [PMID 34032870]; sunitinib [PMID 31533062].
PLEKHA7 is affected by temozolomide [PMID 31758290]; urethane [PMID 28818685]; valproic acid [PMID 29154799].
PLEKHA7 is in a complex with RORA.